Tem/Effector helper T cells PD1+
Organism: Homo sapiens
Source: CellTypist, cell subtype

Members (6):
- CD4, CTLA4, CYP4F3, PDCD1, TCL1B, TRBV10-2